# TFDP3 (transcription factor Dp family member 3)

Organism: Homo sapiens
Source: CollecTRI2
Regulator class: DNA-binding transcription factor
Content: signed links from curated resources and from text mining of abstracts (ExTRI2); counts in brackets are statements of an increase or a decrease

Activated targets (6):
- ATRN (attractin): ExTRI2; PMID 17261078
- FN1 (fibronectin 1): ExTRI2 (2 up, 0 down); PMID 25092262
- IKZF3 (IKAROS family zinc finger 3): ExTRI2; PMID 26645971
- MAP1LC3A (microtubule associated protein 1 light chain 3 alpha): ExTRI2; PMID 30235236
- MAP1LC3B (microtubule associated protein 1 light chain 3 beta): ExTRI2, TRRUST (3 up, 0 down); PMID 22482402
- RYR1 (ryanodine receptor 1): ExTRI2 (2 up, 0 down); PMID 15027895, 11773235

Repressed targets (6):
- E2F1 (E2F transcription factor 1): ExTRI2, TRRUST, GOA; PMID 23212661, 17062573, 20559320
- E2F3 (E2F transcription factor 3): GOA; PMID 17062573
- E2F4 (E2F transcription factor 4): GOA; PMID 17062573
- E2F5 (E2F transcription factor 5): GOA; PMID 17062573
- TP53 (tumor protein p53): ExTRI2; PMID 29129511, 27902457
- TP73 (tumor protein p73): ExTRI2; PMID 27902457

Targets with no sign in the literature, given a positive sign by the database's default rules (2):
- MDM2 (MDM2 proto-oncogene): ExTRI2; PMID 29129511
- PTGS1 (prostaglandin-endoperoxide synthase 1): ExTRI2; PMID 29987857
